# Alpha-enolase (ENO1, UniProt P06733)

Organism: Homo sapiens
Cofactors: Magnesium
EC: 4.2.1.11

## Reactions catalysed
2-Phospho-D-glyceric acid <=> Phosphoenolpyruvic acid + Water

## Function
Multifunctional enzyme that, as well as its role in glycolysis, plays a part in various processes such as growth control, hypoxia tolerance and allergic responses. May also function in the intravascular and pericellular fibrinolytic system due to its ability to serve as a receptor and activator of plasminogen on the cell surface of several cell-types such as leukocytes and neurons. Stimulates immunoglobulin production. MBP1 binds to the myc promoter and acts as a transcriptional repressor. May be a tumor suppressor.